SynGO synapse annotation of Eif3f
GO-CAM causal activity model. Organism: Mus musculus.
Rationale: The protein co-purifies with post-synaptic densities in a purification scheme starting from juvenile mouse hippocampus, and is identified by mass spectrometry. - The protein is listed in Sup.Table S12 tab "other fractions". 19/09/2018 Pim - Protein mentioned on row 1656 of Suppl.Table.12. Experimental description: "juvenile mouse hippocampus"

Annotated activities:
1. activity of Eif3f [cell fractionation, mass spectrometry: PMID 25211037]
   occurs in: synapse (part of hippocampal formation) [PMID 25211037]

Gene products: Eif3f